Pathway figure: M6A writers regulated by the IL-6/STAT3 inflammatory pathway facilitate cancer cell stemness in cholangiocarcinoma
Paper: The m6A writers regulated by the IL-6/STAT3 inflammatory pathway facilitate cancer cell stemness in cholangiocarcinoma. Hua Ye, et al. Cancer Biol Med. 2022 Mar 15;19(3):343-357. PMC8958887, F7
Automatic matches of the figure's words to Homo sapiens gene names (unchecked): METTL3, METTL14, WTAP, IGF2BP2, CTNNB1, IL6, SOX6, STAT3
Automatic matches of the figure's words to Mus musculus gene names (unchecked): Mettl3, Mettl14, Wtap, Igf2bp2, Ctnnb1, Il6, Sox6, Stat3

Caption: Clinical relevance of m6A writers in CCA and schematic representations of pathways linking m6A, IL-6, and CCA cell stemness. (A) CTNNB1 expression positively correlated with both m6A writers and IGF2BP2 in 38 paired CCA tumor and adjacent normal tissues. Spearman’s correction was used to analyze the significance (***P < 0.001). (B) Diagnostic value of m6A writers and IGF2BP2, and CTNNB1 for CCA. The areas under the curve were 0.6794 for METTL3 [95% confidence interval (CI): 0.5597–0.7990, P < 0.01], 0.6994 for METTL14 (95% CI: 0.5816–0.8172; P < 0.01), 0.6524 for WTAP (95% CI: 0.5291–0.7756; P < 0.05), 0.7313 for IGF2BP2 (95% CI: 0.6183–0.8443; P < 0.001), 0.6496 for CTNNB1 (95% CI: 0.5264–0.7728; P < 0.05), and 0.7722 for the combination (95% CI: 0.6679–0.8764; P < 0.001). The sensitivity and specificity at each cutoff point were as follows: 86.84% and 44.74% for METTL3, 92.11% and 42.11% for METTL14, 47.37% and 81.58 % for WTAP, 86.84% and 55.26 % for IGF2BP2, 28.95% and 97.37% for CTNNB1, and 68.42 % and 76.32% for the combination. (C) A working model for the function of m6A writers in facilitating cancer cell stemness in CCA. In the tumor microenvironment, the inflammatory factor, IL-6, can trigger the STAT3 pathway. The activated STAT3 located at the METTL3, METTL14, and WTAP gene loci then increased their expressions. This increases the expression of m6A genes, which contributes to an increase in m6A methylation of stemness-related transcripts, including SOX6 and CTNNB1. Methylated stemness-related transcripts are subsequently recognized by IGF2BP2, to maintain their mRNA stability and expression, resulting in abnormal CCA cell stemness and pathogenesis of CCA.
